Toll
Organism: Homo sapiens
Source: HPMR, mainclass

Members (10):
1. MLNR, TLR10, TLR2, TLR3, TLR4, TLR5, TLR6, TLR7, TLR8, TLR9